Biosynthesis of colibrimycin in Streptomyces sp. CS147

Organism: Streptomyces sp. CS147 (NCBI taxon 2162715)
Biosynthetic class: NRPS, Type I (thioesterases cbm34); other
Locus: KZ819182.1, positions 4724124-4793015. Evidence linking the locus to the compound: Knock-out studies; Gene expression correlated with compound production
Annotation: completeness complete, quality questionable.

Compounds
- colibrimycin: C27H28ClN5O7, 569.1700 Da; SMILES OC(C(CC(N)=O)NC(C(/C(NC(C(C)NC(/C=C\\C=C\\C=C\\C)=O)=O)=C\\C1=CNC2=C1C=CC(Cl)=C2)=O)=O)=O; structure evidence: NMR; Mass spectrometry

Genes, in cluster order
- cbm1 (DBP21_21545, PVC99845.1; 518 aa, + strand): Adenylation-domain-containg protein. predicted role: biosynthetic, additional; domain order AMP-binding
- cbm2 (DBP21_21550, PVD00181.1; 72 aa, + strand): MbtH family protein. predicted role: biosynthetic, additional
- cbm3 (DBP21_21555, PVC99846.1; 310 aa, + strand): ABC transporter ATP binding. predicted role: transport
- cbm4 (DBP21_21560, PVC99847.1; 375 aa, + strand): ArsR Transcriptional regulator
- cbm5 (DBP21_21565, PVC99848.1; 843 aa, - strand): ABC transporter ATP binding
- cbm6 (DBP21_21570, PVC99849.1; 268 aa, - strand): ABC transporter ATP binding. predicted role: transport
- cbm7 (DBP21_21575, PVC99850.1; 261 aa, - strand): Hypothetical protein
- cbm8 (DBP21_21580, PVC99851.1; 77 aa, - strand): Hypothetical protein
- cbm9 (DBP21_21585, PVC99852.1; 108 aa, - strand): ArsR transcriptional regulator
- cbm10 (DBP21_21590, PVC99853.1; 171 aa, - strand): Flavin reductase. predicted role: biosynthetic, additional; mutant: Important reduction of production
- cbm11 (DBP21_21595, PVC99854.1; 433 aa, - strand): Na/H antiporter. predicted role: transport
- cbm12 (DBP21_21600, PVC99855.1; 547 aa, - strand): Tryptophan-7-halogenase. predicted role: biosynthetic, additional; mutant: Non- producing phenotipe; domains Trp_halogenase
- cbm13 (DBP21_21605, PVC99856.1; 353 aa, + strand): 2,3-diaminopropionate biosynthesis protein SbnB. predicted role: biosynthetic, additional
- cbm14 (DBP21_21610, PVD00182.1; 325 aa, + strand): 2,3-diaminopropionate biosynthesis protein SbnA. predicted role: biosynthetic, additional; domains PALP
- cbm15 (DBP21_21615, PVC99857.1; 725 aa, + strand): MMPL family transporter. predicted role: biosynthetic, additional
- cbm16 (DBP21_21620, PVC99858.1; 265 aa, + strand): AfsR/SARP family transcriptional regulator. predicted role: regulatory; mutant: Non-producing phenotipe
- cbm17 (DBP21_21625, PVC99859.1; 324 aa, + strand): LysR family transcriptional regulator. predicted role: regulatory; mutant: Non-producing phenotipe
- cbm18 (DBP21_21630, PVC99860.1; 92 aa, + strand): acyl carrier protein. predicted role: biosynthetic, additional; domain order PP-binding
- cbm19 (DBP21_21635, PVC99861.1; 410 aa, + strand): beta-ketoacyl-[acyl-carrier-protein] synthase family protein. predicted role: biosynthetic; domain order PKS_KS(Iterative-KS)
- cbm20 (DBP21_21640, PVC99862.1; 362 aa, + strand): 3-oxoacyl-ACP synthase. predicted role: biosynthetic; domains t2fas
- cbm21 (DBP21_21645, PVC99863.1; 248 aa, + strand): 3-oxoacyl-ACP reductase FabG. predicted role: biosynthetic, additional; domain order PKS_KR
- cbm22 (DBP21_21650, PVC99864.1; 234 aa, + strand): DsbA family protein
- cbm23 (DBP21_21655, PVC99865.1; 3738 aa, + strand): non-ribosomal peptide synthetase. predicted role: biosynthetic; mutant: Non-producing final compound, hiperproducing of intermediaries; domain order Condensation_Starter - AMP-binding - PCP - Epimerization - TIGR01720 - Cglyc - AMP-binding - PCP - Condensation_LCL - AMP-binding - PCP - Thioesterase
- cbm24 (DBP21_21660, PVD00183.1; 259 aa, + strand): ABC transporter permease. predicted role: transport
- cbm25 (DBP21_21665, PVC99866.1; 415 aa, + strand): cytochrome P450. predicted role: biosynthetic, additional; domains p450
- cbm26 (DBP21_21670, PVC99867.1; 325 aa, + strand): TauD/TfdA family dioxygenase. predicted role: biosynthetic, additional; domain order TauD
- cbm27 (DBP21_21675, PVC99868.1; 295 aa, - strand): FkbM family methyltransferase
- cbm28 (DBP21_21680, PVC99869.1; 270 aa, + strand): indole-3-glycerol phosphate synthase TrpC
- cbm29 (DBP21_21685, PVD00184.1; 354 aa, - strand): anthranilate phosphoribosyltransferase
- cbm30 (DBP21_21690, PVC99870.1; 462 aa, + strand): PLP-dependent aminotransferase family protein. predicted role: biosynthetic, additional; domain order Aminotran_1_2
- cbm31 (DBP21_21695, PVC99871.1; 210 aa, - strand): aminodeoxychorismate/anthranilate synthase component II. predicted role: biosynthetic, additional; mutant: Reduction of Cl-tryptophan and chloroketomycins biosynthesis
- cbm32 (DBP21_21700, PVC99872.1; 506 aa, - strand): anthranilate synthase component I family protein. predicted role: biosynthetic, additional; mutant: Reduction of Cl-tryptophan and chloroketomycins biosynthesis
- cbm33 (DBP21_21705, PVC99873.1; 463 aa, + strand): 3-deoxy-7-phosphoheptulonate synthase class II
- cbm34 (DBP21_21710, PVC99874.1; 241 aa, - strand): thioesterase. predicted role: biosynthetic, additional; domain order Thioesterase
- DBP21_21715 (PVC99875.1; 986 aa, - strand): tetratricopeptide repeat protein. predicted role: regulatory
- cbm36 (DBP21_21720, PVC99876.1; 406 aa, + strand): amidohydrolase
- cbm37 (DBP21_21725, PVC99877.1; 275 aa, - strand): MerR family transcriptional regulator. predicted role: regulatory
- cbm38 (DBP21_21730, PVC99878.1; 67 aa, - strand): cold-shock protein. predicted role: regulatory
- cbm39 (DBP21_21735, PVC99879.1; 293 aa, + strand): menaquinone biosynthesis protein
- cbm40 (DBP21_21740, PVC99880.1; 678 aa, + strand): serine/threonine protein kinase. predicted role: biosynthetic, additional; domains Pkinase
- mqnC (DBP21_21745, PVC99881.1; 399 aa, + strand): dehypoxanthine futalosine cyclase. predicted role: biosynthetic, additional; domains PF04055
- DBP21_21750 (PVC99882.1; 219 aa, + strand): hypothetical protein
- DBP21_21755 (PVC99883.1; 347 aa, - strand): DUF3152 domain-containing protein
- DBP21_21760 (163 aa, - strand): hypothetical protein
- DBP21_21765 (PVC99884.1; 169 aa, - strand): SigE family RNA polymerase sigma factor. predicted role: regulatory
- DBP21_21770 (PVC99885.1; 230 aa, + strand): demethylmenaquinone methyltransferase. predicted role: biosynthetic, additional; domain order oMT
- DBP21_21775 (PVC99886.1; 175 aa, - strand): GNAT family N-acetyltransferase. predicted role: biosynthetic, additional
- DBP21_21780 (PVC99887.1; 427 aa, + strand): geranylgeranyl reductase family protein. predicted role: biosynthetic, additional; domains Trp_halogenase, Pyr_redox_2, DAO
- DBP21_21785 (PVC99888.1; 207 aa, - strand): CGNR zinc finger domain-containing protein
- DBP21_21790 (PVD00185.1; 245 aa, + strand): metallophosphoesterase. predicted role: biosynthetic, additional; domains Metallophos_2
- DBP21_21795 (PVC99889.1; 414 aa, + strand): MFS transporter. predicted role: transport
- DBP21_21800 (PVC99890.1; 281 aa, - strand): C40 family peptidase

References: PMID 34669429